sp5l (ZFIN:ZDB-GENE-030131-2981)
GO-CAM causal activity model. Organism: Danio rerio.

Annotated activities:
- sp5l acts causally upstream of or within post-anal tail morphogenesis [genetic interaction: PMID 15772132]
- sp5l acts causally upstream of or within anterior/posterior pattern specification [mutant phenotype: PMID 16958103]
- sp5l acts causally upstream of or within hindbrain development [genetic interaction: PMID 15797017]
- sp5l acts causally upstream of or within notochord development [genetic interaction: PMID 15772132]
- sp5l acts causally upstream of or within Wnt signaling pathway [genetic interaction: PMID 15797017]
- sp5l acts causally upstream of or within mesoderm development [genetic interaction: PMID 15772132]
- sp5l acts causally upstream of or within regulation of DNA-templated transcription [mutant phenotype: PMID 14609954]
- sp5l acts causally upstream of or within mesoderm formation [mutant phenotype: PMID 14609954]
- sp5l acts causally upstream of or within mesoderm morphogenesis [genetic interaction: PMID 15797017]